One subsystem of iUMN146_1321, a genome-scale metabolic model of Escherichia coli UM146: 228 reactions and 180 genes (part 2 of 2).

109. Coproporphyrinogen oxidase (O2 required), EC 1.3.3.3
   Coproporphyrinogen III + 2 H+ + O2 → 2 CO2 + 2 H2O + Protoporphyrinogen IX  (cytosol)
   Genes: UM146_04450

110. Protoporphyrinogen oxidase (aerobic), EC 1.3.3.4
   1.5 O2 + Protoporphyrinogen IX → 3 H2O + Protoporphyrin  (cytosol)
   Genes: hemG [UM146_19505]

111. Protoporphyrinogen oxidase (anaerobic), EC 1.3.3.4
   3 Fumarate + Protoporphyrinogen IX → Protoporphyrin + 3 Succinate  (cytosol)
   Genes: hemG [UM146_19505]

112. Oxygen Independent coproporphyrinogen-III oxidase, EC 1.3.98.3, 1.3.99.22
   2 S-Adenosyl-L-methionine + Coproporphyrinogen III → 2 CO2 + 2 5'-Deoxyadenosine + 2 L-Methionine + Protoporphyrinogen IX  (cytosol)
   Genes: UM146_19570

113. O-Phospho-4-hydroxy-L-threonine:2-oxoglutarate aminotransferase, EC 2.6.1.52
   L-Glutamate + 2-Oxo-3-hydroxy-4-phosphobutanoate ⇌ 2-Oxoglutarate + O-Phospho-4-hydroxy-L-threonine  (cytosol)
   Genes: UM146_13015

114. 2-succinyl-5-enolpyruvyl-6-hydroxy-3-cyclohexene-1-carboxylate synthase, EC 2.2.1.9
   2-Oxoglutarate + H+ + Isochorismate → 2-succinyl-5-enolpyruvyl-6-hydroxy-3-cyclohexene-1-carboxylate + CO2  (cytosol)
   Genes: UM146_05475

115. 2-succinyl-6-hydroxy-2,4-cyclohexadiene 1-carboxylate synthase, EC 4.2.99.20
   2-succinyl-5-enolpyruvyl-6-hydroxy-3-cyclohexene-1-carboxylate → 2-Succinyl-6-hydroxy-2,4-cyclohexadiene-1-carboxylate + Pyruvate  (cytosol)
   Genes: UM146_05480

116. O-succinylbenzoate-CoA synthase, EC 4.2.1.113
   2-Succinyl-6-hydroxy-2,4-cyclohexadiene-1-carboxylate → H2O + O-Succinylbenzoate  (cytosol)
   Genes: UM146_05490

117. O-succinylbenzoate-CoA ligase, EC 6.2.1.26
   ATP + CoA + O-Succinylbenzoate → AMP + Diphosphate + O-Succinylbenzoyl-CoA  (cytosol)
   Genes: UM146_05495

118. 1,4-dihydroxy-2-napthoyl-CoA synthase
   H+ + O-Succinylbenzoyl-CoA → 1,4-dihydroxy-2-napthoyl-CoA + H2O  (cytosol)
   Genes: UM146_05485

119. 1,4-dihydroxy-2-napthoyl-CoA thioesterase
   1,4-dihydroxy-2-napthoyl-CoA + H2O → CoA + 1,4-Dihydroxy-2-naphthoate + H+  (cytosol)
   Genes: UM146_13945

120. Naphthoate synthase, EC 4.1.3.36
   O-Succinylbenzoyl-CoA → CoA + 1,4-Dihydroxy-2-naphthoate  (cytosol)
   Genes: UM146_05485

121. 4-Hydroxy-L-threonine synthase, EC 4.2.3.1
   H2O + O-Phospho-4-hydroxy-L-threonine → 4-Hydroxy-L-threonine + Phosphate  (cytosol)
   Genes: UM146_22795

122. 4-Hydroxy-L-threonine kinase, EC 2.7.1
   4-Hydroxy-L-threonine + ATP → ADP + H+ + O-Phospho-4-hydroxy-L-threonine  (cytosol)
   Genes: UM146_22790

123. 4-amino-2-methyl-5-phosphomethylpyrimidine synthetase
   5-amino-1-(5-phospho-D-ribosyl)imidazole + H2O + NAD+ → 4-Amino-2-methyl-5-phosphomethylpyrimidine + 2 Formate + 3 H+ + NADH  (cytosol)
   Genes: UM146_16695

124. Phosphomethylpyrimidine kinase, EC 2.7.4.7
   4-Amino-2-methyl-5-phosphomethylpyrimidine + ATP → 2-Methyl-4-amino-5-hydroxymethylpyrimidine diphosphate + ADP  (cytosol)
   Genes: UM146_06275

125. 2-Methyl-4-amino-5-hydroxymethylpyrimidine diphosphatase
   2-Methyl-4-amino-5-hydroxymethylpyrimidine diphosphate + H2O → 4-Amino-2-methyl-5-phosphomethylpyrimidine + H+ + Phosphate  (cytosol)
   Genes: UM146_15125 or UM146_11645

126. L-aspartate oxidase
   L-Aspartate + Ubiquinone-8 → H+ + Iminoaspartate + Ubiquinol-8  (cytosol)
   Genes: UM146_03845

127. Quinolinate synthase, EC 2.5.1.72
   Dihydroxyacetone phosphate + Iminoaspartate → 2 H2O + Phosphate + Quinolinate  (cytosol)
   Genes: UM146_13905

128. Nicotinate-nucleotide diphosphorylase (carboxylating), EC 2.4.2.19
   2 H+ + 5-Phospho-alpha-D-ribose 1-diphosphate + Quinolinate → CO2 + Nicotinate D-ribonucleotide + Diphosphate  (cytosol)
   Genes: UM146_23325

129. Nicotinate-nucleotide dimethylbenzimidazole phosphoribosyltransferase, EC 2.4.2.21
   5,6-Dimethylbenzimidazole + Nicotinate D-ribonucleotide → N1-(5-Phospho-alpha-D-ribosyl)-5,6-dimethylbenzimidazole + H+ + Nicotinate  (cytosol)
   Genes: cobT [UM146_07045]

130. Alpha-ribazole 5-phosphate phosphatase, EC 3.1.3.73
   N1-(5-Phospho-alpha-D-ribosyl)-5,6-dimethylbenzimidazole + H2O → Phosphate + N1-(alpha-D-ribosyl)-5,6-dimethylbenzimidazole  (cytosol)
   Genes: UM146_14325

131. Adenosylcobalamin 5'-phosphate synthase, EC 2.7.8.26
   Adenosine-GDP-cobinamide + N1-(alpha-D-ribosyl)-5,6-dimethylbenzimidazole → Adenosylcobalamin + GMP + H+  (cytosol)
   Genes: cobS [UM146_07040]

132. Cob(I)alamin adenosyltransferase, EC 2.5.1.17
   ATP + Cob(I)alamin + H+ ⇌ Adenosylcobalamin + Inorganic triphosphate  (cytosol)
   Genes: UM146_10435

133. Cobinamide adenyltransferase, EC 2.5.1.17
   ATP + Cobinamide + H+ ⇌ Adenosyl cobinamide + Inorganic triphosphate  (cytosol)
   Genes: UM146_10435

134. Adenosyl cobinamide kinase, EC 2.7.1.156
   Adenosyl cobinamide + ATP → Adenosyl cobinamide phosphate + ADP + H+  (cytosol)
   Genes: cobU [UM146_07035]

135. Adenosyl cobinamide phosphate guanyltransferase, EC 2.7.7.62
   Adenosyl cobinamide phosphate + GTP + H+ → Adenosine-GDP-cobinamide + Diphosphate  (cytosol)
   Genes: cobU [UM146_07035]

136. Adenosylcobalamin phosphate synthase
   N1-(5-Phospho-alpha-D-ribosyl)-5,6-dimethylbenzimidazole + Adenosine-GDP-cobinamide → Adenosylcobalamin-phosphate + GMP + H+  (cytosol)
   Genes: cobS [UM146_07040]

137. Adenosylcobalamin phosphate phosphatase
   Adenosylcobalamin-phosphate [cytosol] + H2O [periplasm] → Adenosylcobalamin [cytosol] + Phosphate [periplasm]
   Genes: UM146_14325

138. Nicotinic acid mononucleotide pyrophosphorylase, EC 6.3.4.21
   ATP + H2O + Nicotinate + 5-Phospho-alpha-D-ribose 1-diphosphate → ADP + Nicotinate D-ribonucleotide + Phosphate + Diphosphate  (cytosol)
   Genes: UM146_12890

139. L-aspartate oxidase
   L-Aspartate + Menaquinone 8 → H+ + Iminoaspartate + Menaquinol 8  (cytosol)
   Genes: UM146_03845

140. L-aspartate oxidase, EC 1.5.99
   L-Aspartate + Fumarate → H+ + Iminoaspartate + Succinate  (cytosol)
   Genes: UM146_03845

141. L-aspartate oxidase, EC 1.4.3.16
   L-Aspartate + O2 → Hydrogen peroxide + H+ + Iminoaspartate  (cytosol)
   Genes: UM146_03845

142. Aspartate 1-decarboxylase, EC 4.1.1.15, 4.1.1.11
   L-Aspartate + H+ → Beta-Alanine + CO2  (cytosol)
   Genes: UM146_23460

143. Pantothenate synthase, EC 6.3.2.1
   Beta-Alanine + ATP + (R)-Pantoate → AMP + H+ + (R)-Pantothenate + Diphosphate  (cytosol)
   Genes: panC [UM146_23470]

144. Pantothenate kinase, EC 2.7.1.33
   ATP + (R)-Pantothenate → D-4'-Phosphopantothenate + ADP + H+  (cytosol)
   Genes: UM146_16615

145. Phosphopantothenate-cysteine ligase, EC 6.3.2.5
   D-4'-Phosphopantothenate + CTP + L-Cysteine → N-((R)-4-Phosphopantothenoyl)-L-cysteine + CMP + H+ + Diphosphate  (cytosol)
   Genes: UM146_18350

146. Phosphopantothenoylcysteine decarboxylase, EC 4.1.1.36
   N-((R)-4-Phosphopantothenoyl)-L-cysteine + H+ → CO2 + Pantetheine 4'-phosphate  (cytosol)
   Genes: UM146_18350

147. Pantetheine-phosphate adenylyltransferase, EC 2.7.7.3
   ATP + H+ + Pantetheine 4'-phosphate → Dephospho-CoA + Diphosphate  (cytosol)
   Genes: coaD [UM146_18325]

148. Dephospho-CoA kinase, EC 2.7.1.24
   ATP + Dephospho-CoA → ADP + CoA + H+  (cytosol)
   Genes: coaE [UM146_23300]

149. Triphosphoribosyl-dephospho-CoA synthase, EC 2.4.2.52
   ATP + Dephospho-CoA → 2'-(5''-triphosphoribosyl)-3'-dephospho-CoA + Adenine  (cytosol)
   Genes: citG [UM146_14445]

150. Cyclic pyranopterin monophosphate synthase, EC 4.1.99.18
   GTP + H2O → Cyclic pyranopterin monophosphate + Diphosphate  (cytosol)
   Genes: moaA [UM146_13740] and moaC [UM146_13730]

151. 3,4-Dihydroxy-2-butanone-4-phosphate synthase, EC 4.1.99.12
   D-Ribulose 5-phosphate → 3,4-dihydroxy-2-butanone 4-phosphate + Formate + H+  (cytosol)
   Genes: ribB [UM146_01065]

152. Riboflavin synthase, EC 2.5.1.9, 2.5.1.78
   4-(1-D-Ribitylamino)-5-aminouracil + 3,4-dihydroxy-2-butanone 4-phosphate → 6,7-Dimethyl-8-(1-D-ribityl)lumazine + 2 H2O + Phosphate  (cytosol)
   Genes: UM146_08835

153. Riboflavin synthase, EC 2.5.1.9
   2 6,7-Dimethyl-8-(1-D-ribityl)lumazine → 4-(1-D-Ribitylamino)-5-aminouracil + Riboflavin  (cytosol)
   Genes: ribH [UM146_15285]

154. Flavin reductase, EC 1.5.1.41, 1.5.1.30
   H+ + NADPH + Riboflavin → NADP+ + Reduced riboflavin  (cytosol)
   Genes: fre [UM146_19475] or (UM146_02775 and cysJ [UM146_02770])

155. Flavin reductase (NAD), EC 1.5.1.41, 1.5.1.36
   H+ + NADH + Riboflavin → NAD+ + Reduced riboflavin  (cytosol)
   Genes: fre [UM146_19475]

156. Riboflavin kinase, EC 2.7.1.26
   ATP + Riboflavin → ADP + FMN + H+  (cytosol)
   Genes: UM146_22895

157. FMN adenylyltransferase, EC 2.7.7.2
   ATP + FMN + H+ → FAD + Diphosphate  (cytosol)
   Genes: UM146_22895

158. FMN reductase, EC 1.5.1.41, 1.5.1.42, 1.5.1.36, 1.5.1.39, 1.5.1.-
   FMN + H+ + NADH → Reduced FMN + NAD+  (cytosol)
   Genes: UM146_12855 or fre [UM146_19475]

159. FMN reductase, EC 1.5.1.38, 1.5.1.39, 1.5.1.-
   FMN + H+ + NADPH → Reduced FMN + NADP+  (cytosol)
   Genes: fre [UM146_19475] or UM146_12855 or (UM146_02775 and cysJ [UM146_02770])

160. 2,3-dihydroxybenzoylserine hydrolase
   2,3-dihydroxybenzoylserine + H2O → 2,3-Dihydroxybenzoate + L-Serine  (cytosol)

161. 2,3-dihydro-2,3-dihydroxybenzoate dehydrogenase, EC 1.3.1.28
   2,3-Dihydro-2,3-dihydroxybenzoate + NAD+ ⇌ 2,3-Dihydroxybenzoate + H+ + NADH  (cytosol)
   Genes: UM146_14525

162. 2,3-dihydroxybenzoate adenylate synthase, EC 2.7.7.58
   2,3-Dihydroxybenzoate + ATP + H+ → (2,3-Dihydroxybenzoyl)adenylate + Diphosphate  (cytosol)
   Genes: entE [UM146_14535]

163. Enterochelin synthase
   3 (2,3-Dihydroxybenzoyl)adenylate + 3 L-seryl-AMP → 6 AMP + Enterochelin + 9 H+  (cytosol)
   Genes: UM146_14595

164. (L-seryl)adenylate synthase
   ATP + H+ + L-Serine ⇌ Diphosphate + L-seryl-AMP  (cytosol)
   Genes: entF [UM146_14575]

165. Chorismate pyruvate lyase, EC 4.1.3.40
   Chorismate → 4-Hydroxybenzoate + Pyruvate  (cytosol)
   Genes: ubiC [UM146_20310]

166. 1-Deoxy-D-xylulose kinase, EC 2.7.1
   ATP + 1-deoxy-D-xylulose → ADP + 1-deoxy-D-xylulose 5-phosphate + H+  (cytosol)
   Genes: UM146_17990

167. Erythrose 4-phosphate dehydrogenase, EC 1.2.1.72
   D-Erythrose 4-phosphate + H2O + NAD+ ⇌ 4-Phospho-D-erythronate + 2 H+ + NADH  (cytosol)
   Genes: UM146_01910 or UM146_08250

168. Erythronate 4-phosphate (4per) dehydrogenase, EC 1.1.1.290
   4-Phospho-D-erythronate + NAD+ ⇌ H+ + NADH + 2-Oxo-3-hydroxy-4-phosphobutanoate  (cytosol)
   Genes: UM146_05210

169. FAD reductase, EC 1.5.1.37, 1.5.1.36, 1.5.1.45
   FAD + H+ + NADH → FADH2 + NAD+  (cytosol)
   Genes: fre [UM146_19475]

170. FAD reductase, EC 1.5.1.45, 1.5.1.30
   FAD + H+ + NADPH → FADH2 + NADP+  (cytosol)
   Genes: UM146_02775 and cysJ [UM146_02770]

171. Glutathione hydralase (periplasmic), EC 3.4.19.13
   Reduced glutathione + H2O → Cys Gly + L-Glutamate  (periplasm)
   Genes: ggt [UM146_17325]

172. GTP cyclohydrolase I, EC 3.5.4.16
   GTP + H2O → 2-Amino-4-hydroxy-6-(erythro-1,2,3-trihydroxypropyl)dihydropteridine triphosphate + Formate + H+  (cytosol)
   Genes: folE [UM146_06025]

173. 6-carboxy-5,6,7,8-tetrahydropterin synthase, EC 4.1.2.50
   2-Amino-4-hydroxy-6-(erythro-1,2,3-trihydroxypropyl)dihydropteridine triphosphate + H2O → Acetaldehyde + 6-carboxy-5,6,7,8-tetrahydropterin + H+ + Inorganic triphosphate  (cytosol)
   Genes: UM146_02765

174. 7-deaza-7-carboxyguanine synthase, EC 4.3.99.3
   6-carboxy-5,6,7,8-tetrahydropterin + H+ → 7-deaza-7-carboxyguanine + Ammonium  (cytosol)

175. 7-cyano-7-carbaguanine synthase, EC 6.3.4.20
   ATP + 7-deaza-7-carboxyguanine + Ammonium → ADP + H2O + H+ + Phosphate + 7-cyano-7-carbaguanine  (cytosol)
   Genes: UM146_15135

176. 7-cyano-7-deazaguanine reductase, EC 1.7.1.13
   3 H+ + 2 NADPH + 7-cyano-7-carbaguanine → 2 NADP+ + 7-aminomethyl-7-deazaguanine  (cytosol)
   Genes: queF [UM146_02595]

177. Dihydroneopterin triphosphate 2'-epimerase, EC 5.1.99.
   2-Amino-4-hydroxy-6-(erythro-1,2,3-trihydroxypropyl)dihydropteridine triphosphate ⇌ Dihydromonapterin-triphosphate  (cytosol)
   Genes: folX [UM146_05295]

178. Dihydroneopterin triphosphate pyrophosphatase, EC 3.6.1.67
   2-Amino-4-hydroxy-6-(erythro-1,2,3-trihydroxypropyl)dihydropteridine triphosphate + H2O → Dihydroneopterin monophosphate + H+ + Diphosphate  (cytosol)
   Genes: UM146_23285 or ntpA [UM146_07825]

179. Dihydroneopterin monophosphate dephosphorylase, EC 3.6.1.-
   Dihydroneopterin monophosphate + H2O → Dihydroneopterin + Phosphate  (cytosol)

180. Dihydroneopterin aldolase reversible, EC 4.1.2.25
   Dihydroneopterin ⇌ 6-hydroxymethyl dihydropterin + Glycolaldehyde  (cytosol)
   Genes: folB [UM146_01010]

181. 6-hydroxymethyl-dihydropterin pyrophosphokinase, EC 2.7.6.3
   6-hydroxymethyl dihydropterin + ATP → 6-hydroxymethyl-dihydropterin pyrophosphate + AMP + H+  (cytosol)
   Genes: UM146_23515

182. Dihydroneopterin epimerase
   Dihydroneopterin ⇌ Dihydromonapterin  (cytosol)
   Genes: folB [UM146_01010]

183. Dihydromonapterin reductase
   Dihydromonapterin + H+ + NADPH → NADP+ + Tetrahydromonapterin  (cytosol)
   Genes: UM146_09135

184. GTP cyclohydrolase II (25drapp), EC 3.5.4.25
   GTP + 3 H2O → 2,5-Diamino-6-(ribosylamino)-4-(3H)-pyrimidinone 5'-phosphate + Formate + 2 H+ + Diphosphate  (cytosol)
   Genes: ribA [UM146_10385]

185. Diaminohydroxyphosphoribosylaminopryrimidine deaminase (25drapp), EC 3.5.4.26
   2,5-Diamino-6-(ribosylamino)-4-(3H)-pyrimidinone 5'-phosphate + H2O + H+ → 5-Amino-6-(5'-phosphoribosylamino)uracil + Ammonium  (cytosol)
   Genes: ribD [UM146_15290]

186. 5-amino-6-(5-phosphoribosylamino)uracil reductase, EC 1.1.1.193
   5-Amino-6-(5'-phosphoribosylamino)uracil + H+ + NADPH → 5-Amino-6-(5'-phosphoribitylamino)uracil + NADP+  (cytosol)
   Genes: ribD [UM146_15290]

187. Pyrimidine phosphatase, EC 3.1.3.104, 3.1.3.-
   5-Amino-6-(5'-phosphoribitylamino)uracil + H2O → 4-(1-D-Ribitylamino)-5-aminouracil + Phosphate  (cytosol)

188. GTP diphosphokinase, EC 2.7.6.5
   ATP + GTP → AMP + Guanosine 3'-diphosphate 5'-triphosphate + H+  (cytosol)
   Genes: relA [UM146_02650]

189. Guanosine-5'-triphosphate,3'-diphosphate diphosphatase, EC 3.6.1.40, 3.6.1.11
   Guanosine 3'-diphosphate 5'-triphosphate + H2O → H+ + Phosphate + Guanosine 3',5'-bis(diphosphate)  (cytosol)
   Genes: UM146_19030

190. Guanosine-3',5'-bis(diphosphate) 3'-diphosphatase, EC 3.1.7.2
   H2O + Guanosine 3',5'-bis(diphosphate) → GDP + Diphosphate  (cytosol)
   Genes: UM146_18405

191. Guanosine 3'-diphosphate 5'-triphosphate 3'-diphosphatase, EC 3.1.7.2
   Guanosine 3'-diphosphate 5'-triphosphate + H2O → GTP + Diphosphate  (cytosol)
   Genes: UM146_18405

192. Hydroxyethylthiazole kinase, EC 2.7.1.50
   4-Methyl-5-(2-hydroxyethyl)-thiazole + ATP → 4-Methyl-5-(2-phosphoethyl)-thiazole + ADP + H+  (cytosol)
   Genes: UM146_06270

193. Hydroxymethylpyrimidine kinase (ATP), EC 2.7.1.49
   4-Amino-5-hydroxymethyl-2-methylpyrimidine + ATP → 4-Amino-2-methyl-5-phosphomethylpyrimidine + ADP + H+  (cytosol)
   Genes: UM146_06275 or pdxK [UM146_04530]

194. Isochorismate synthase, EC 5.4.4.2
   Chorismate ⇌ Isochorismate  (cytosol)
   Genes: UM146_05470

195. Isochorismatase, EC 3.3.2.1
   H2O + Isochorismate → 2,3-Dihydro-2,3-dihydroxybenzoate + Pyruvate  (cytosol)
   Genes: UM146_14530

196. Isochorismate synthase, EC 5.4.4.2
   Chorismate → Isochorismate  (cytosol)
   Genes: UM146_14540

197. Lipoate-ATP adenylate transferase, EC 6.3.1.20, 2.7.7.63
   ATP + Lipoate → Lipoyl-AMP + Diphosphate  (cytosol)
   Genes: lplA [UM146_22690]

198. Lipoyl-adenylate protein ligase
   Lipoyl-AMP → AMP + Lipoate (protein bound)  (cytosol)
   Genes: lplA [UM146_22690]

199. Lipoyl(octanoyl) transferase
   H+ + Octanoyl-ACP (n-C8:0ACP) → Acyl carrier protein + Octanoate (protein bound)  (cytosol)
   Genes: UM146_14365

200. GDP diphosphokinase, EC 2.7.6.5
   ATP + GDP → AMP + H+ + Guanosine 3',5'-bis(diphosphate)  (cytosol)
   Genes: relA [UM146_02650] or UM146_18405

201. Malonyl-CoA methyltransferase
   S-Adenosyl-L-methionine + Malonyl CoA → S-Adenosyl-L-homocysteine + Malonyl-CoA methyl ester  (cytosol)
   Genes: UM146_13765

202. 3-Oxo-glutaryl-[ACP] methyl ester synthase
   H+ + Malonyl-[acyl-carrier protein] + Malonyl-CoA methyl ester → CO2 + CoA + 3-Oxo-glutaryl-[acyl-carrier protein] methyl ester  (cytosol)
   Genes: UM146_11870

203. 3-Oxo-glutaryl-[ACP] methyl ester reductase
   H+ + NADPH + 3-Oxo-glutaryl-[acyl-carrier protein] methyl ester → 3-Hydroxyglutaryl-[acyl-carrier protein] methyl ester + NADP+  (cytosol)
   Genes: fabG [UM146_11860]

204. 3-Oxo-glutaryl-[ACP] methyl ester dehydratase, EC 4.2.1.59
   3-Hydroxyglutaryl-[acyl-carrier protein] methyl ester → Enoylglutaryl-[acyl-carrier protein] methyl ester + H2O  (cytosol)
   Genes: fabZ [UM146_23705]

205. Enoylglutaryl-[ACP] methyl ester reductase, EC 1.3.1.10
   Enoylglutaryl-[acyl-carrier protein] methyl ester + H+ + NADPH → Glutaryl-[acyl-carrier protein] methyl ester + NADP+  (cytosol)
   Genes: UM146_10320

206. 3-Oxo-pimeloyl-[ACP] methyl ester synthase
   Glutaryl-[acyl-carrier protein] methyl ester + H+ + Malonyl-[acyl-carrier protein] → Acyl carrier protein + CO2 + 3-Oxo-pimeloyl-[acyl-carrier protein] methyl ester  (cytosol)
   Genes: UM146_05195

207. 3-Oxo-pimeloyl-[ACP] methyl ester reductase
   H+ + NADPH + 3-Oxo-pimeloyl-[acyl-carrier protein] methyl ester → 3-Hydroxypimeloyl-[acyl-carrier protein] methyl ester + NADP+  (cytosol)
   Genes: fabG [UM146_11860]

208. 3-Oxo-pimeloyl-[ACP] methyl ester dehydratase, EC 4.2.1.59
   3-Hydroxypimeloyl-[acyl-carrier protein] methyl ester → Enoylpimeloyl-[acyl-carrier protein] methyl ester + H2O  (cytosol)
   Genes: fabZ [UM146_23705]

209. Enoylpimeloyl-[ACP] methyl ester reductase, EC 1.3.1.10
   Enoylpimeloyl-[acyl-carrier protein] methyl ester + H+ + NADPH → NADP+ + Pimeloyl-[acyl-carrier protein] methyl ester  (cytosol)
   Genes: UM146_10320

210. Pimeloyl-[ACP] methyl ester esterase, EC 3.1.1.85
   H2O + Pimeloyl-[acyl-carrier protein] methyl ester → Methanol + Pimeloyl-[acyl-carrier protein]  (cytosol)
   Genes: UM146_17120

211. NADP phosphatase, EC 3.1.3.2, 3.1.3.-, 3.1.3.1
   H2O + NADP+ → NAD+ + Phosphate  (cytosol)

212. NAD synthase (nh3), EC 6.3.5.1, 6.3.1.5
   ATP + Deamino-NAD+ + Ammonium → AMP + H+ + NAD+ + Diphosphate  (cytosol)
   Genes: nadE [UM146_08450]

213. 3-methyl-2-oxobutanoate hydroxymethyltransferase, EC 2.1.2.11
   3-Methyl-2-oxobutanoate + H2O + 5,10-Methylenetetrahydrofolate → 2-Dehydropantoate + 5,6,7,8-Tetrahydrofolate  (cytosol)
   Genes: panB [UM146_23475]

214. 2-dehydropantoate 2-reductase, EC 1.1.1.169
   2-Dehydropantoate + H+ + NADPH → NADP+ + (R)-Pantoate  (cytosol)
   Genes: UM146_15235 or UM146_19015

215. NAD diphosphatase, EC 3.6.1.22, 3.6.1.9
   H2O + NAD+ → AMP + 2 H+ + NMN  (cytosol)
   Genes: nudC [UM146_16685] or ligA [UM146_04565]

216. Nicotinamide-nucleotide adenylyltransferase, EC 2.7.7.18, 2.7.7.1
   ATP + H+ + NMN → NAD+ + Diphosphate  (cytosol)
   Genes: UM146_22710 or nadD [UM146_14320]

217. Nicotinamide-nucleotide amidase, EC 3.5.1.42
   H2O + NMN → Ammonium + Nicotinate D-ribonucleotide  (cytosol)

218. NMN nucleosidase, EC 3.2.2.14
   H2O + NMN → H+ + Nicotinamide + Alpha-D-Ribose 5-phosphate  (cytosol)

219. Nicotinamidase, EC 3.5.1.19
   H2O + Nicotinamide → Nicotinate + Ammonium  (cytosol)
   Genes: UM146_08305

220. NAD kinase, EC 2.7.1.23
   ATP + NAD+ → ADP + H+ + NADP+  (cytosol)
   Genes: ppnK [UM146_03640]

221. NAD nucleosidase, EC 3.5.1.-, 3.2.2.5, 3.2.2.6
   H2O + NAD+ → ADPribose + H+ + Nicotinamide  (cytosol)

222. Octanoate non-lipoylated apo domain ligase
   ATP + H+ + Octanoate (n-C8:0) → AMP + Octanoate (protein bound) + Diphosphate  (cytosol)
   Genes: lplA [UM146_22690]

223. Thiamine kinase, EC 2.7.1.89
   ATP + Thiamin → ADP + H+ + Thiamin monophosphate  (cytosol)
   Genes: thiK [UM146_11795]

224. Tyrosine lyase, EC 4.1.99.19
   S-Adenosyl-L-methionine + NADPH + L-Tyrosine → P-Cresol + 5'-Deoxyadenosine + Dehydroglycine + H+ + L-Methionine + NADP+  (cytosol)
   Genes: thiG [UM146_16715]

225. Ribosylnicotinamide kinase, EC 2.7.1.22
   ATP + N Ribosylnicotinamide → ADP + H+ + NMN  (cytosol)
   Genes: UM146_22710

226. Biotin sulfoxide reductase, EC 1.-.-.-
   D-biotin d-sulfoxide + H+ + NADPH → Biotin + H2O + NADP+  (cytosol)
   Genes: UM146_17925

227. Biotin sulfoxide reductase
   D-biotin d-sulfoxide + H+ + NADH → Biotin + H2O + NAD+  (cytosol)
   Genes: UM146_17925

228. Nmn hydrolysis, EC 3.1.3.5, 3.1.3.-
   H2O + NMN → Phosphate + N Ribosylnicotinamide  (extracellular space)
   Genes: UM146_02765

Subsystem: Cofactor and Prosthetic Group Biosynthesis